Relations between molecules in a Homo sapiens pathway from PathBank.
Pathway Commons derived these pairs by rule from the database's reactions. Any PMIDs belong to those reactions, and may not test the pair.

ABAT catalyses a step that precedes the step catalysed by ALDH2, AOX1; ALDH6A1 [PMID 1527093, 6418146, 10947204, 11238307, 15304357].
ACAA2 catalyses a step that precedes the step catalysed by ACAT1 [PMID 676035, 3709573, 4721607, 7649996, 7775433, 7923814 and 14 more]; ALDH6A1 [PMID 1527093, 4721607, 6418146, 7649996, 7775433, 7923814 and 11 more]; DBT [PMID 1429740, 2188967, 2914958, 4721607, 7649996, 7775433 and 15 more]; HMGCS2 [PMID 7649996, 7775433, 7893153, 7923814, 9469587, 9568246 and 10 more]; PCCA, PCCB [PMID 3460076, 8188292, 9469587, 9819701, 10407780].
ACAD8 catalyses a step that precedes the step catalysed by ACADM, ACADS, ACADSB; ECHS1 [PMID 2565344, 3035565, 7558027, 7698750, 8276399, 8824301 and 8 more].
ACADM catalyses a step that precedes the step catalysed by ACAD8, ACADSB [PMID 1047780, 2565344, 3035565, 7698750, 8276399, 8973539 and 10 more]; ACADS [PMID 1047780, 2565344, 3035565, 7698750, 8276399, 8973539 and 9 more]; ECHS1 [PMID 1047780, 2565344, 3035565, 3597357, 7558027, 7698750 and 19 more]; IVD [PMID 1047780, 8973539, 9214289, 9469587, 9819701, 10407780 and 1 more].
ACADS catalyses a step that precedes the step catalysed by ACAD8, ACADSB [PMID 2565344, 3035565, 7698750, 8276399, 12359132, 12359260 and 1 more]; ACADM [PMID 2565344, 3035565, 7698750, 8276399, 12359132, 12359260 and 3 more]; ECHS1 [PMID 2565344, 3035565, 3597357, 7558027, 7698750, 8276399 and 9 more]; IVD.
ACADSB catalyses a step that precedes the step catalysed by ACAD8 [PMID 1047780, 2565344, 3035565, 7698750, 8276399, 8973539 and 8 more]; ACADM [PMID 1047780, 1730577, 1912723, 2565344, 3035565, 7318031 and 14 more]; ACADS [PMID 1047780, 2565344, 3035565, 7698750, 8276399, 8973539 and 9 more]; ECHS1 [PMID 1047780, 1730577, 1912723, 1988037, 2112956, 2565344 and 21 more]; IVD [PMID 1047780, 8973539, 9214289, 9469587, 9819701, 10407780 and 1 more].
ACAT1 catalyses a step that precedes the step catalysed by ACAA2 [PMID 676035, 3597357, 3709573, 4062874, 4721607, 7649996 and 17 more]; ALDH2; ALDH6A1 [PMID 676035, 1527093, 6418146, 10947204, 17371050, 20167786 and 1 more]; BCKDHA, DBT [PMID 676035, 1429740, 2188967, 2365818, 2914958, 3718468 and 8 more]; BCKDHB [PMID 676035, 1429740, 2188967, 2365818, 2699399, 2914958 and 10 more]; DLD [PMID 676035, 1429740, 1542694, 2188967, 2365818, 2914958 and 19 more]; HMGCS2 [PMID 676035, 3709573, 5725512, 7893153, 11479731, 17371050]; OXCT1 [PMID 10964512, 11756565].
ALDH6A1 catalyses a step that precedes the step catalysed by ACADM [PMID 1527093, 2565344, 3035565, 7698750, 8276399, 10947204 and 3 more]; ACAT1 [PMID 676035, 1527093, 6418146, 10947204, 17371050]; HMGCS2 [PMID 1527093, 6418146, 7893153, 10947204]; MCCC1, MCCC2 [PMID 10947204, 11170888]; PCCA, PCCB [PMID 1527093, 3460076, 6765947, 8188292, 8434582, 10947204 and 2 more].
AUH catalyses a step that precedes the step catalysed by HMGCL [PMID 3082934, 8027038, 11129331, 11738050, 12434311].
BCAT1 catalyses a step that precedes the step catalysed by BCKDHA, BCKDHB [PMID 2365818, 6933702, 9621512].
BCKDHA catalyses a step that precedes the step catalysed by BCKDHB [PMID 1429740, 2699399, 2914958, 9665099]; PCCA, PCCB [PMID 3718468, 8434582].
BCKDHB catalyses a step that precedes the step catalysed by BCKDHA; PCCA, PCCB [PMID 3718468, 8434582].
DBT catalyses a step that precedes the step catalysed by ACAD8 [PMID 1429740, 2365818, 2914958, 11013134]; ACADM [PMID 1429740, 2914958, 11013134]; ACADSB [PMID 1429740, 2914958, 9621512, 11013134]; ACADS, DLD; IVD [PMID 1429740, 2365818, 2914958, 7640268, 9214289]; PCCA, PCCB [PMID 3718468, 8434582].
DLD catalyses a step that precedes the step catalysed by BCKDHA, HSD17B10; BCKDHB [PMID 1429740, 2699399, 2914958, 9665099, 15355973]; HMGCS2 [PMID 3174635, 7893153, 9045657, 11479731, 12372595, 16049940 and 1 more]; PCCA, PCCB [PMID 3718468, 8434582].
ECHS1 catalyses a step that precedes the step catalysed by ABAT; ACADM [PMID 1047780, 2565344, 3035565, 7698750, 7923814, 8188708 and 15 more]; ALDH2 [PMID 12654921, 20195903, 20490924]; ALDH6A1 [PMID 1527093, 6418146, 8188708, 10947204, 11580916]; AOX1 [PMID 4452359, 6137188, 7567999, 7834997, 8962082, 11750882]; HIBCH [PMID 8824301, 13457352, 26251176]; HMGCS2 [PMID 7893153, 20195903, 20490924]; HSD17B10 [PMID 1121275, 4452359, 6137188, 7558027, 7567999, 7649996 and 26 more].
HIBADH catalyses a step that precedes the step catalysed by ABAT [PMID 7527207, 16466957]; ALDH2, AOX1; ALDH6A1 [PMID 1527093, 7527207, 10947204, 13416257, 16466957].
HIBCH catalyses a step that precedes the step catalysed by ACAA2 [PMID 13457352, 18371312]; ACAT1 [PMID 3709573, 5725512, 8824301, 13457352, 17371050]; ALDH2, ECHS1; ALDH6A1 [PMID 1527093, 8824301, 10947204, 13457352]; BCKDHA, BCKDHB, DBT [PMID 2188967, 2365818, 3718468, 7918575, 8824301, 9621512 and 4 more]; DLD [PMID 2188967, 2365818, 3174635, 3718468, 7918575, 8076640 and 12 more]; HIBADH [PMID 8824301, 13416257, 13457352, 16466957].
HMGCL catalyses a step that precedes the step catalysed by ACAA2 [PMID 4721607, 7649996, 7775433, 7923814, 8241273, 8440722 and 10 more]; ACAT1 [PMID 676035, 8027038, 8440722, 11129331, 17371050, 20167786 and 1 more]; HMGCS2 [PMID 7893153, 8027038, 8440722, 11129331, 11479731]; OXCT1 [PMID 6016620, 8027038, 8440722, 8751852, 10964512, 11129331 and 1 more].
HMGCS2 catalyses a step that precedes the step catalysed by ACAA2 [PMID 7649996, 7775433, 7893153, 7923814, 9469587, 9568246 and 10 more]; ACADSB, ALDH2; ACAT1 [PMID 676035, 3709573, 5725512, 7893153, 11479731, 17371050]; ALDH6A1 [PMID 1527093, 6418146, 7893153, 10947204, 11479731]; BCKDHA, DBT [PMID 1429740, 2188967, 2365818, 2914958, 3718468, 7893153 and 6 more]; BCKDHB [PMID 1429740, 2188967, 2365818, 2699399, 2914958, 3718468 and 8 more]; DLD [PMID 1429740, 1542694, 2188967, 2365818, 2914958, 3174635 and 17 more]; HMGCL [PMID 7893153, 8027038, 8440722, 11129331, 11479731].
HSD17B10 catalyses a step that precedes the step catalysed by ACAA2 [PMID 7567999, 7649996, 7775433, 7846063, 7923814, 7946524 and 15 more]; ALDH2, DLD; HMGCS2 [PMID 7893153, 17143551, 17143552].
IVD catalyses a step that precedes the step catalysed by ACADM, ACADS, ACADSB.
MCEE catalyses a step that precedes the step catalysed by MMUT [PMID 1346616, 1670635, 1970180, 1977311, 2567699, 7909321 and 13 more].
MMUT catalyses a step that precedes the step catalysed by OXCT1 [PMID 1346616, 2567699, 6016620, 8751852, 8990001, 10964512 and 7 more].
OXCT1 catalyses a step that precedes the step catalysed by ACAA2 [PMID 18371312]; ACAT1 [PMID 3709573, 6016620, 8751852, 10964512, 11756565, 17371050]; HMGCS2 [PMID 6016620, 7893153, 8751852, 10964512, 11479731, 11756565].
Each of PCCA, PCCB catalyses a step that precedes the step catalysed by MCEE [PMID 3460076, 6765947, 8188292, 8434582, 11481338, 13752080 and 2 more].
Coenzyme A is consumed under control of ACAA2, ALDH6A1, DBT.
acetoacetic acid is consumed under control of OXCT1 [PMID 8751852, 11756565].
acetoacetyl-CoA is consumed under control of HMGCS2.
acetyl-CoA is consumed under control of ACAT1, HMGCS2.
water is consumed under control of ALDH2, ALDH6A1, HMGCS2.
succinyl-CoA is consumed under control of OXCT1.
(2S,3S)-3-hydroxy-2-methylbutanoyl-CoA is consumed under control of HSD17B10 [PMID 12696021, 15342248].
(R)-methylmalonyl-CoA is consumed under control of MMUT [PMID 1670635, 1970180, 1977311, 2567699, 7909321, 8990001 and 10 more].
(S)-methylmalonyl-CoA is consumed under control of MCEE [PMID 11481338, 13934211].
(3S)-3-hydroxy-3-methylglutaryl-CoA is consumed under control of HMGCL [PMID 8440722, 11111079, 11129331].
2-methylacetoacetyl-CoA is consumed under control of ACAA2, HSD17B10.
2-methylbutanoyl-CoA is consumed under control of ACADM, ACADS, ACADSB.
2-methylcrotonoyl-CoA is consumed under control of ACADM, ECHS1.
isobutyryl-CoA is consumed under control of ACAD8, ACADM, ACADS, ACADSB.
3-methylbut-2-enoyl-CoA is consumed under control of ACADM, MCCC1, MCCC2.
isovaleryl-CoA is consumed under control of ACADM, IVD.
trans-3-methylglutaconyl-CoA is consumed under control of AUH [PMID 3082934, 11738050, 12434311].
propionyl-CoA is consumed under control of PCCA, PCCB [PMID 6765947, 13752080, 16023992].
Each of L-leucine, L-valine, L-isoleucine is consumed under control of BCAT1 [PMID 6933702, 9165094].
NAD(+) is consumed under control of ALDH2, ALDH6A1, DLD.
Each of L-glutamic acid, (S)-3-aminoisobutyric acid is consumed under control of ABAT.
Each of 3-methyl-2-oxobutanoic acid, lipoamide, 3-methyl-2-oxovaleric acid, 4-methyl-2-oxopentanoic acid, 2-methyl-1-hydroxypropylthiamine diphosphate, 3-Methyl-1-hydroxybutyl-ThPP, thiamine(1+) diphosphate is consumed under control of BCKDHA, BCKDHB.
hydrogencarbonate is consumed under control of MCCC1, MCCC2 [PMID 7059658, 7356336, 11170888, 11181649, 11406611, 16023992]; PCCA, PCCB [PMID 3460076, 8188292, 8434582].
Each of S(8)-(2-methylpropanoyl)dihydrolipoamide, S(8)-(3-methylbutanoyl)dihydrolipoamide, S(8)-(2-methylbutanoyl)dihydrolipoamide is consumed under control of DBT.
dihydrolipoamide is consumed under control of DLD [PMID 15355973].
methacrylyl-CoA is consumed under control of ACADM; ECHS1 [PMID 9073515, 26251176].
(S)-methylmalonaldehydic acid is consumed under control of ABAT, ALDH2, ALDH6A1, AOX1.
(S)-3-hydroxyisobutyryl-CoA is consumed under control of HIBCH [PMID 8824301].
3-hydroxyisovaleryl-CoA is consumed under control of ECHS1.
2-oxoglutaric acid is consumed under control of ABAT, BCAT1.
(S)-3-hydroxyisobutyric acid is consumed under control of ECHS1, HIBADH.
Coenzyme A is used to produce 2-methylbutanoyl-CoA, NADH, acetyl-CoA, dihydrolipoamide, hydrogencarbonate, isobutyryl-CoA, isovaleryl-CoA, propionyl-CoA.
Each of acetoacetic acid, succinyl-CoA is used to produce acetoacetyl-CoA, succinic acid.
acetoacetyl-CoA is used to produce (3S)-3-hydroxy-3-methylglutaryl-CoA, Coenzyme A.
acetyl-CoA is used to produce (3S)-3-hydroxy-3-methylglutaryl-CoA, Coenzyme A, acetoacetyl-CoA.
water is used to produce (3S)-3-hydroxy-3-methylglutaryl-CoA, Coenzyme A, NADH, methylmalonic acid, propionyl-CoA; hydrogencarbonate [PMID 7011879, 7574487, 7672338, 10677517, 10938543, 11101628 and 10 more].
(2S,3S)-3-hydroxy-2-methylbutanoyl-CoA is used to produce 2-methylacetoacetyl-CoA [PMID 12696021, 15342248].
(R)-methylmalonyl-CoA is used to produce succinyl-CoA.
(S)-methylmalonyl-CoA is used to produce (R)-methylmalonyl-CoA [PMID 11481338, 13934211].
(3S)-3-hydroxy-3-methylglutaryl-CoA is used to produce acetoacetic acid [PMID 8440722]; acetyl-CoA.
2-methylacetoacetyl-CoA is used to produce acetyl-CoA; (2S,3S)-3-hydroxy-2-methylbutanoyl-CoA [PMID 12696021, 15342248]; propionyl-CoA [PMID 17371050].
2-methylbutanoyl-CoA is used to produce 2-methylcrotonoyl-CoA.
2-methylcrotonoyl-CoA is used to produce (2S,3S)-3-hydroxy-2-methylbutanoyl-CoA, 2-methylbutanoyl-CoA.
isobutyryl-CoA is used to produce methacrylyl-CoA.
3-methylbut-2-enoyl-CoA is used to produce isovaleryl-CoA, trans-3-methylglutaconyl-CoA.
Each of isovaleryl-CoA, 3-hydroxyisovaleryl-CoA is used to produce 3-methylbut-2-enoyl-CoA.
trans-3-methylglutaconyl-CoA is used to produce (3S)-3-hydroxy-3-methylglutaryl-CoA.
propionyl-CoA is used to produce (S)-methylmalonyl-CoA [PMID 6765947, 13752080, 16023992].
L-leucine is used to produce 4-methyl-2-oxopentanoic acid, L-glutamic acid.
NAD(+) is used to produce NADH, hydrogencarbonate, hydron, lipoamide, methylmalonic acid, propionyl-CoA.
L-glutamic acid is used to produce (S)-3-aminoisobutyric acid, 2-oxoglutaric acid.
L-valine is used to produce 3-methyl-2-oxobutanoic acid, L-glutamic acid.
Each of 3-methyl-2-oxobutanoic acid, 3-methyl-2-oxovaleric acid is used to produce 2-methyl-1-hydroxypropylthiamine diphosphate.
L-isoleucine is used to produce 3-methyl-2-oxovaleric acid, L-glutamic acid.
lipoamide is used to produce S(8)-(2-methylbutanoyl)dihydrolipoamide, S(8)-(2-methylpropanoyl)dihydrolipoamide, S(8)-(3-methylbutanoyl)dihydrolipoamide [PMID 11839747, 12387880, 15576032]; thiamine(1+) diphosphate.
hydrogencarbonate is used to produce (S)-methylmalonyl-CoA; trans-3-methylglutaconyl-CoA [PMID 7356336, 11181649, 11406611, 16023992].
S(8)-(2-methylpropanoyl)dihydrolipoamide is used to produce isobutyryl-CoA; dihydrolipoamide [PMID 1429740, 1943690, 2699399, 7963542, 9665099, 10966480].
dihydrolipoamide is used to produce NADH, hydron; lipoamide [PMID 15355973].
S(8)-(3-methylbutanoyl)dihydrolipoamide is used to produce isovaleryl-CoA; dihydrolipoamide [PMID 1943690].
methacrylyl-CoA is used to produce isobutyryl-CoA; (S)-3-hydroxyisobutyryl-CoA [PMID 9073515, 26251176].
(S)-methylmalonaldehydic acid is used to produce (S)-3-aminoisobutyric acid, 2-oxoglutaric acid, NADH, hydrogen peroxide, hydrogencarbonate, methylmalonic acid, propionyl-CoA.
(S)-3-hydroxyisobutyryl-CoA is used to produce (S)-3-hydroxyisobutyric acid, Coenzyme A.
S(8)-(2-methylbutanoyl)dihydrolipoamide is used to produce 2-methylbutanoyl-CoA; dihydrolipoamide [PMID 1943690].
methylmalonic acid is used to produce (R)-methylmalonyl-CoA.
2-oxoglutaric acid is used to produce (S)-methylmalonaldehydic acid, 3-methyl-2-oxobutanoic acid, 3-methyl-2-oxovaleric acid, 4-methyl-2-oxopentanoic acid, L-glutamic acid.
(S)-3-aminoisobutyric acid is used to produce (S)-methylmalonaldehydic acid, L-glutamic acid.
(S)-3-hydroxyisobutyric acid is used to produce (S)-methylmalonaldehydic acid.
4-methyl-2-oxopentanoic acid is used to produce 3-Methyl-1-hydroxybutyl-ThPP.
2-methyl-1-hydroxypropylthiamine diphosphate is used to produce S(8)-(2-methylbutanoyl)dihydrolipoamide, S(8)-(2-methylpropanoyl)dihydrolipoamide, thiamine(1+) diphosphate.
3-Methyl-1-hydroxybutyl-ThPP is used to produce S(8)-(3-methylbutanoyl)dihydrolipoamide, thiamine(1+) diphosphate.
thiamine(1+) diphosphate is used to produce 2-methyl-1-hydroxypropylthiamine diphosphate, 3-Methyl-1-hydroxybutyl-ThPP.
ABAT controls production of (S)-3-aminoisobutyric acid, (S)-methylmalonaldehydic acid, 2-oxoglutaric acid, L-glutamic acid.
ACAA2 controls production of acetyl-CoA, propionyl-CoA.
ACAD8 controls production of methacrylyl-CoA [PMID 9889013, 11013134, 12359132, 14752098].
ACADM controls production of 2-methylbutanoyl-CoA, 2-methylcrotonoyl-CoA, 3-methylbut-2-enoyl-CoA, isobutyryl-CoA, isovaleryl-CoA; methacrylyl-CoA [PMID 11013134].
ACADS controls production of 2-methylcrotonoyl-CoA, methacrylyl-CoA.
ACADSB controls production of 2-methylcrotonoyl-CoA [PMID 10832746, 11013134]; methacrylyl-CoA.
ACAT1 controls production of Coenzyme A, acetoacetyl-CoA.
ALDH2 controls production of NADH, methylmalonic acid.
ALDH6A1 controls production of propionyl-CoA [PMID 1527093, 10947204]; NADH; hydrogencarbonate [PMID 10947204].
AOX1 controls production of hydrogen peroxide [PMID 43154, 6380540, 11050152, 11306106, 14709625, 22279051]; methylmalonic acid.
AUH controls production of (3S)-3-hydroxy-3-methylglutaryl-CoA [PMID 3082934, 12434311].
BCAT1 controls production of 3-methyl-2-oxovaleric acid, 4-methyl-2-oxopentanoic acid, L-glutamic acid; 3-methyl-2-oxobutanoic acid [PMID 16141215].
BCKDHA controls production of 2-methyl-1-hydroxypropylthiamine diphosphate, 3-Methyl-1-hydroxybutyl-ThPP, S(8)-(2-methylbutanoyl)dihydrolipoamide, S(8)-(2-methylpropanoyl)dihydrolipoamide, S(8)-(3-methylbutanoyl)dihydrolipoamide, thiamine(1+) diphosphate.
BCKDHB controls production of S(8)-(2-methylpropanoyl)dihydrolipoamide [PMID 2699399, 9665099]; 2-methyl-1-hydroxypropylthiamine diphosphate, 3-Methyl-1-hydroxybutyl-ThPP, S(8)-(2-methylbutanoyl)dihydrolipoamide, S(8)-(3-methylbutanoyl)dihydrolipoamide, thiamine(1+) diphosphate.
DBT controls production of 2-methylbutanoyl-CoA, dihydrolipoamide, isobutyryl-CoA, isovaleryl-CoA.
DLD controls production of NADH, hydron; lipoamide [PMID 15355973].
ECHS1 controls production of (2S,3S)-3-hydroxy-2-methylbutanoyl-CoA, (S)-methylmalonaldehydic acid, 3-methylbut-2-enoyl-CoA; (S)-3-hydroxyisobutyryl-CoA [PMID 9073515, 26251176].
HIBADH controls production of (S)-methylmalonaldehydic acid.
HIBCH controls production of (S)-3-hydroxyisobutyric acid, Coenzyme A.
HMGCL controls production of acetoacetic acid [PMID 8440722]; acetyl-CoA.
HMGCS2 controls production of Coenzyme A; (3S)-3-hydroxy-3-methylglutaryl-CoA [PMID 1358203, 7893153, 11479731].
HSD17B10 controls production of (2S,3S)-3-hydroxy-2-methylbutanoyl-CoA; 2-methylacetoacetyl-CoA [PMID 12696021, 15342248].
IVD controls production of 3-methylbut-2-enoyl-CoA.
Each of MCCC1, MCCC2 controls production of trans-3-methylglutaconyl-CoA [PMID 7356336, 11170888, 11181649, 11406611, 16023992].
MCEE controls production of (R)-methylmalonyl-CoA [PMID 11481338, 13934211].
MMUT controls production of succinyl-CoA.
OXCT1 controls production of acetoacetyl-CoA, succinic acid.
Each of PCCA, PCCB controls production of (S)-methylmalonyl-CoA [PMID 6765947, 13752080, 16023992].
Coenzyme A reacts with (S)-methylmalonaldehydic acid, 2-methylacetoacetyl-CoA, NAD(+), S(8)-(2-methylbutanoyl)dihydrolipoamide, S(8)-(2-methylpropanoyl)dihydrolipoamide, S(8)-(3-methylbutanoyl)dihydrolipoamide, water.
acetoacetic acid reacts with succinyl-CoA.
acetoacetyl-CoA reacts with acetyl-CoA, water.
acetyl-CoA reacts with water.
water reacts with (S)-methylmalonaldehydic acid, NAD(+).
Each of 3-methylbut-2-enoyl-CoA, propionyl-CoA reacts with hydrogencarbonate.
Each of L-leucine, L-valine, L-isoleucine reacts with 2-oxoglutaric acid.
NAD(+) reacts with (S)-methylmalonaldehydic acid, dihydrolipoamide.
L-glutamic acid reacts with (S)-methylmalonaldehydic acid.
Each of 3-methyl-2-oxobutanoic acid, 3-methyl-2-oxovaleric acid, 4-methyl-2-oxopentanoic acid reacts with thiamine(1+) diphosphate.
lipoamide reacts with 2-methyl-1-hydroxypropylthiamine diphosphate, 3-Methyl-1-hydroxybutyl-ThPP.
2-oxoglutaric acid reacts with (S)-3-aminoisobutyric acid.
2-methyl-1-hydroxypropylthiamine diphosphate reacts with 3-Methyl-1-hydroxybutyl-ThPP.
Found in complexes with one another: BCKDHA, BCKDHB [PMID 3593587, 10745006, 14681455, 17329260].

Genes (30): ABAT, ACAA2, ACAD8, ACADM, ACADS, ACADSB, ACAT1, ALDH2, ALDH6A1, AOX1, AUH, BCAT1, BCKDHA, BCKDHB, DBT, DLD, ECHS1, HIBADH, HIBCH, HMGCL, HMGCS2, HSD17B10, IVD, MCCC1, MCCC2, MCEE, MMUT, OXCT1, PCCA, PCCB
Small molecules (47): (2S,3S)-3-hydroxy-2-methylbutanoyl-CoA; (3S)-3-hydroxy-3-methylglutaryl-CoA; (R)-methylmalonyl-CoA; (S)-3-aminoisobutyric acid; (S)-3-hydroxyisobutyric acid; (S)-3-hydroxyisobutyryl-CoA; (S)-methylmalonaldehydic acid; (S)-methylmalonyl-CoA; 2-methyl-1-hydroxypropylthiamine diphosphate; 2-methylacetoacetyl-CoA; 2-methylbutanoyl-CoA; 2-methylcrotonoyl-CoA; 2-oxoglutaric acid; 3-Methyl-1-hydroxybutyl-ThPP; 3-hydroxyisovaleryl-CoA; 3-methyl-2-oxobutanoic acid; 3-methyl-2-oxovaleric acid; 3-methylbut-2-enoyl-CoA; 4-methyl-2-oxopentanoic acid; Coenzyme A; L-glutamic acid; L-isoleucine; L-leucine; L-valine; NAD(+); NADH; S(8)-(2-methylbutanoyl)dihydrolipoamide; S(8)-(2-methylpropanoyl)dihydrolipoamide; S(8)-(3-methylbutanoyl)dihydrolipoamide; acetoacetic acid; acetoacetyl-CoA; acetyl-CoA; dihydrolipoamide; hydrogen peroxide; hydrogencarbonate; hydron; isobutyryl-CoA; isovaleryl-CoA; lipoamide; methacrylyl-CoA; methylmalonic acid; propionyl-CoA; succinic acid; succinyl-CoA; thiamine(1+) diphosphate; trans-3-methylglutaconyl-CoA; water

Pathway: Isobutyryl-CoA Dehydrogenase Deficiency